MNXR173598: R08864

Reaction: 2-hydroxyethylphosphonate (MNXM2067) = hydroxymethylphosphonate (MNXM5787)
Not balanced or not checked.

The same reaction in each source database:
- ModelSEED rxn15828 (R08864): 2-Hydroxyethylphosphonate = Hydroxymethylphosphonate
